IMP biosynthesis via de novo pathway in Rhodococcus erythropolis (strain PR4 / NBRC 100887)

Class: Purine metabolism

Sub-pathway: 5-amino-1-(5-phospho-D-ribosyl)imidazole from N(2)-formyl-N(1)-(5-phospho-D-ribosyl)glycinamide
Step 1 of 2: Phosphoribosylformylglycinamidine synthase subunit PurL, gene purL (RER_48320), UniProt C0ZP44, EC 6.3.5.3
  N(2)-formyl-N(1)-(5-phospho-beta-D-ribosyl)glycinamide + L-glutamine + ATP + H2O = 2-formamido-N(1)-(5-O-phospho-beta-D-ribosyl)acetamidine + L-glutamate + ADP + phosphate + H(+) [RHEA:17129]
  Location: Cytoplasm
  Function: Part of the phosphoribosylformylglycinamidine synthase complex involved in the purines biosynthetic pathway. Catalyzes the ATP-dependent conversion of formylglycinamide ribonucleotide (FGAR) and glutamine to yield formylglycinamidine ribonucleotide (FGAM) and glutamate. The FGAM synthase complex is composed of three subunits. PurQ produces an ammonia molecule by converting glutamine to glutamate. PurL transfers the ammonia molecule to FGAR to form FGAM in an ATP-dependent manner. PurS interacts with PurQ and PurL and is thought to assist in the transfer of the ammonia molecule from PurQ to PurL.
  Evidence for the pathway: by sequence model

Sub-pathway: 5-amino-1-(5-phospho-D-ribosyl)imidazole-4-carboxamide from 5-amino-1-(5-phospho-D-ribosyl)imidazole-4-carboxylate
Step 1 of 2: Phosphoribosylaminoimidazole-succinocarboxamide synthase, gene purC (RER_10330), UniProt C0ZRJ1, EC 6.3.2.6
  5-amino-1-(5-phospho-D-ribosyl)imidazole-4-carboxylate + L-aspartate + ATP = (2S)-2-[5-amino-1-(5-phospho-beta-D-ribosyl)imidazole-4-carboxamido]succinate + ADP + phosphate + 2 H(+) [RHEA:22628]
  Evidence for the pathway: by sequence model
